isopentenyladenine,NADPH---hemoprotein reductase:oxygen oxidoreductase (trans-zeatin-forming)
KEGG reaction R08068

Equation
N6-(Delta2-Isopentenyl)-adenine + [Reduced NADPH---hemoprotein reductase] + Oxygen <=> Zeatin + [Oxidized NADPH---hemoprotein reductase] + H2O

Compounds
- H2O (C00001, H2O)
- Oxygen (C00007, O2)
- Zeatin (C00371, C10H13N5O)
- [Reduced NADPH---hemoprotein reductase] (C03024)
- [Oxidized NADPH---hemoprotein reductase] (C03161)
- N6-(Delta2-Isopentenyl)-adenine (C04083, C10H13N5)

Substrate-product pairs
- Zeatin / N6-(Delta2-Isopentenyl)-adenine (RC01137)

Pathways
- Zeatin biosynthesis (map00908)
- Biosynthesis of secondary metabolites (map01110)

Comment
- P-450 monooxygenase
